Olfr592 (MGI:MGI:3030426)
GO-CAM causal activity model. Organism: Mus musculus.

Annotated activities:
- Or52j3 acts causally upstream of or within sensory perception of smell [sequence alignment: PMID 14611657]
- Or52j3 acts causally upstream of or within G protein-coupled receptor signaling pathway [sequence alignment: PMID 14611657]
- Or52j3 has olfactory receptor activity [sequence alignment: PMID 14611657]
Other statements:
- Or52j3 (located in membrane) [sequence alignment: PMID 14611657]